Organism: Haemophilus influenzae (strain PittEE)

Sub-pathway: GMP from XMP (L-Gln route)
Step 1 of 1: GMP synthase [glutamine-hydrolyzing], gene guaA (CGSHiEE_01965), UniProt A5UAR3, EC 6.3.5.2
  XMP + L-glutamine + ATP + H2O = GMP + L-glutamate + AMP + diphosphate + 2 H(+) [RHEA:11680]
  Evidence for the pathway: by sequence model

Pathway: GMP biosynthesis (purine metabolism) in Haemophilus influenzae (strain PittEE).
